Subunit: GSDMB
Organism: Homo sapiens

Complexes listed under this subunit:
1. GSDMB x2 [PDB; PDB:5tj2, PDB:8et2, PDB:5tj4, PDB:8gtn, PDB:5tib, PDB:8et1]